Reaction: NADH + H+ + Cyclohex-2-enone <-> NAD+ + Cyclohex-2-en-1-ol (SABIO-RK)
MetaNetX Reaction: MNXR133558

Mesocricetus auratus: carbonyl reductase (NADPH) (EC 1.1.1.184).
  - NADH + Cyclohex-2-enone + H+ => NAD+ + Cyclohex-2-en-1-ol; rate law Michaelis-Menten; recombinant; pH 7, 25 °C; Vmax 4.967e-05 katal g^-1, Vmax/Km(Cyclohex-2-enone) 0.2533 katal M^-1 g^-1, concentration(NADH) 0.0001 M, Km(Cyclohex-2-enone) 0.00019 M
  - Cyclohex-2-en-1-ol + NAD+ => Cyclohex-2-enone + H+ + NADH; rate law Michaelis-Menten; recombinant; pH 7, 25 °C; Km(Cyclohex-2-en-1-ol) 7.8e-05 M, Vmax/Km(Cyclohex-2-en-1-ol) 5.583 katal M^-1 g^-1, Vmax 0.0004333 katal g^-1, concentration(NAD+) 0.001 M
  - Cyclohex-2-en-1-ol + NAD+ => NADH + H+ + Cyclohex-2-enone; rate law Michaelis-Menten; recombinant; pH 7, 25 °C; Vmax 0.0002833 katal g^-1, concentration(Cyclohex-2-en-1-ol) 0.01 M, Vmax/Km(NAD+) 4.267 katal M^-1 g^-1, concentration(NAD+) 0.001 M, Km(NAD+) 6.8e-05 M
  - NAD+ + Cyclohex-2-en-1-ol => NADH + H+ + Cyclohex-2-enone; rate law Michaelis-Menten; pH 7, 25 °C; concentration(NAD+) 0.001 M, Km(NAD+) 6.7e-05 M, concentration(Cyclohex-2-en-1-ol) 0.01 M
Mesocricetus auratus: carbonyl reductase (NADPH) (EC 1.1.1.184), Q9Z245. Source: Enzymatic characteristics and subcellular distribution of a short-chain dehydrogenase/reductase family protein, P26h, in hamster testis and epididymis (PMID 11141073).
  - Cyclohex-2-en-1-ol + NAD+ => Cyclohex-2-enone + NADH + H+; tissue testis; rate law Michaelis-Menten; recombinant; pH 6, 25 °C; concentration(NAD+) 0.001 M, concentration(Cyclohex-2-en-1-ol) 0.01 M, Km(NAD+) 6.8e-05 M
  - NAD+ + Cyclohex-2-en-1-ol => NADH + Cyclohex-2-enone + H+; tissue testis; rate law Michaelis-Menten; pH 7, 25 °C; concentration(Cyclohex-2-en-1-ol) 0.01 M, Km(NAD+) 6.6e-05 M, concentration(NAD+) 0.001 M
Mus musculus: carbonyl reductase (NADPH) (EC 1.1.1.184).
  - Cyclohex-2-en-1-ol + NAD+ => Cyclohex-2-enone + H+ + NADH; rate law Michaelis-Menten; recombinant; pH 7, 25 °C; Km(NAD+) 0.0018 M, kcat 1.9 s^-1, concentration(Cyclohex-2-en-1-ol) 0.005 M, kcat/Km(NAD+) 1000 M^-1 s^-1
  - Cyclohex-2-en-1-ol + NAD+ => H+ + NADH + Cyclohex-2-enone; rate law Michaelis-Menten; recombinant; pH 7, 25 °C; kcat/Km(Cyclohex-2-en-1-ol) 2900 M^-1 s^-1, kcat 1.9 s^-1, concentration(NAD+) 0.01 M, Km(Cyclohex-2-en-1-ol) 0.00066 M
Pseudomonas putida: With NAD(+) or NADP(+) as acceptor (EC 1.1.1), morB (Q51990). Source: H-tunneling in the multiple H-transfers of the catalytic cycle of morphinone reductase and in the reductive half-reaction of the homologous pentaerythritol tetranitrate reductase (PMID 12941965).
  - NADH + H+ + Cyclohex-2-enone => Cyclohex-2-en-1-ol + NAD+; rate law Michaelis-Menten; recombinant; pH 7, 25 °C; concentration(Cyclohex-2-enone) 0 to 0.05 M, concentration(NADH) 0.00015 M, Km(Cyclohex-2-enone) 0.0035 ± 0.0004 M, kcat 0.34 ± 0.043 s^-1, concentration(unknown compound) 2.5e-07 M
  - H+ + NADH + Cyclohex-2-enone => Cyclohex-2-en-1-ol + NAD+; rate law Michaelis-Menten; recombinant; pH 7, 25 °C; concentration(Cyclohex-2-enone) 0 to 0.05 M, concentration(unknown compound) 2.5e-07 M, concentration(NADH) 0.00015 M, Km(Cyclohex-2-enone) 0.0054 ± 0.0004 M, kcat 1.22 ± 0.086 s^-1
  - NADH + Cyclohex-2-enone + H+ => Cyclohex-2-en-1-ol + NAD+; rate law Michaelis-Menten; recombinant; pH 7, 25 °C; concentration(unknown compound) 2.5e-07 M, Km(Cyclohex-2-enone) 0.0043 ± 0.0005 M, kcat 0.79 ± 0.02 s^-1, concentration(NADH) 0.00015 M, concentration(Cyclohex-2-enone) 0 to 0.05 M
  - Cyclohex-2-enone + H+ + NADH => Cyclohex-2-en-1-ol + NAD+; rate law Michaelis-Menten; recombinant; pH 7, 25 °C; concentration(Cyclohex-2-enone) 0 to 0.05 M, Km(Cyclohex-2-enone) 0.0055 ± 0.0001 M, concentration(NADH) 0.00015 M, kcat 2.78 ± 0.11 s^-1, concentration(unknown compound) 2.5e-07 M
  - Cyclohex-2-enone + NADH + H+ => Cyclohex-2-en-1-ol + NAD+
  - NADH + H+ + Cyclohex-2-enone => NAD+ + Cyclohex-2-en-1-ol; rate law Ping Pong; recombinant; pH 7, 25 °C; Km(NADH) 0.0062 ± 0.0014 M, kcat 2.5 ± 0.1 s^-1, concentration(NADH) 0 to 0.00015 M, concentration(unknown compound) 2.5e-07 M, concentration(Cyclohex-2-enone) 0 to 0.05 M, Km(Cyclohex-2-enone) 0.003 ± 0.0002 M
Rattus norvegicus: 3(or 17)beta-hydroxysteroid dehydrogenase (EC 1.1.1.51), Akr1c12 (Q2MHD9). Source: Molecular cloning of a novel type of rat cytoplasmic 17beta-hydroxysteroid dehydrogenase distinct from the type 5 isozyme (PMID 16788056).
  - NAD+ + Cyclohex-2-en-1-ol => H+ + NADH + Cyclohex-2-enone; tissue liver; rate law Michaelis-Menten; recombinant; pH 7.4, 25 °C; kcat 0.4333 s^-1, kcat/Km(Cyclohex-2-en-1-ol) 333.3 M^-1 s^-1, Km(Cyclohex-2-en-1-ol) 0.0015 M, concentration(NAD+) 0.001 M